A human signalling or metabolic network element (an asterisk marks a variant)

## Definition
N -> IRF3 => IFNB1

## Steps
1) N activates IRF3.
2) IRF3 induces expression of IFNB1.

## Perturbants
* K19380 (N)  N; Morbillivirus nucleoprotein

## Genes
* IRF3; interferon regulatory factor 3 (GeneID 3661)
* IFNB1; interferon beta 1 (GeneID 3456)

Name of this network: MV N to RIG-I-IRF7/3 signaling pathway
KEGG network element N00686, Homo sapiens
Type: Pathogen

## Network maps
* RLR signaling (nt06519)
* Measles virus (MV) (nt06169)

## Pathways
* Measles (hsa05162)

## Diseases
* Measles (H00394)

## References
* Jiang Y et al. Host-Pathogen Interactions in Measles Virus Replication and Anti-Viral Immunity. Viruses 8:E308 (2016) doi:10.3390/v8110308
* Delpeut S et al. Host factors and measles virus replication. Curr Opin Virol 2:773-83 (2012) doi:10.1016/j.coviro.2012.10.008
* tenOever BR et al. Recognition of the measles virus nucleocapsid as a mechanism of IRF-3 activation. J Virol 76:3659-69 (2002) doi:10.1128/JVI.76.8.3659-3669.2002
